CPD-20917 (cpd36523) in ModelSEED biochemistry

formula C62H88CoN13O14PR, charge 0; SMILES *.CC1=C2[N]3[C@H]([C@H](CC(N)=O)[C@@]2(C)CCC(=O)NC[C@@H](C)OP(=O)([O-])O[C@H]2[C@@H](O)[C@@H](n4cnc5cc(C)c(C)cc54)O[C@@H]2CO)[C@]2(C)[N+]4=C(C(C)=C5[N+]6=C(C=C7[N+](=C1[C@@H](CCC(N)=O)C7(C)C)[Co-2]364)[C@@H](CCC(N)=O)[C@]5(C)CC(N)=O)[C@@H](CCC(N)=O)[C@]2(C)CC(N)=O

Synonyms: cob(II)alamin-[cyanocobalamin reductase CblC]

MetaCyc CPD-20917

Formed in:
- 3 H+ + Oxidized-Flavoproteins + 2 Cob-I-alamin-CblC <=> Reduced-Flavoproteins + 2 CPD-20917 (rxn42445)
Consumed in:
- NADP + 2 HCN + 2 CPD-20917 <=> NADPH + 2 H+ + 2 Dicopac + 2 RH (rxn44045, EC 1.16.1.6)
- RH + CPD-20917 <=> CPD-20918 (rxn44082)